Regulator: PHLPP1
Type: protein
Organism: Homo sapiens
Identifier: O60346
Protein name: PH domain leucine-rich repeat-containing protein phosphatase 1

Targets:
1. PHLPP1 up-regulates STK4 by binding. PMID 23431053
2. PHLPP1 up-regulates the activity of STK4 by dephosphorylation at Thr387. PMID 20513427
3. PHLPP1 down-regulates the activity of AKT (protein family) by dephosphorylation. PMID 19261608
4. PHLPP1 down-regulates AKT (protein family) by dephosphorylation at Ser473. PMID 15808505
5. PHLPP1 down-regulates the activity of AKT1 by dephosphorylation at Ser473. PMID 19261608
6. PHLPP1 down-regulates AKT1 by dephosphorylation at Ser473. PMID 15808505
7. PHLPP1 down-regulates the activity of AKT2 by dephosphorylation at Ser474. PMID 19261608
8. PHLPP1 down-regulates AKT2 by dephosphorylation. PMID 17386267
9. PHLPP1 down-regulates the activity of AKT3 by dephosphorylation at Ser472. PMID 19261608
10. PHLPP1 down-regulates the quantity of PRKCA by dephosphorylation at Ser657. PMID 18162466
11. PHLPP1 destabilizes PRKCB by dephosphorylation at Ser661. PMID 18162466
12. PHLPP1 down-regulates the quantity of PRKCB by dephosphorylation at Ser661. PMID 18162466
13. PHLPP1 down-regulates the activity of RAF1 by dephosphorylation at Ser338. PMID 24530606
14. PHLPP1 down-regulates the activity of RPS6KB1 by dephosphorylation at Thr390. PMID 21986499
15. PHLPP1 acts, with unknown effect, on AKT2 by dephosphorylation. PMID 15808505